1,4-dihydroxy-2-naphthoate biosynthesis in Bacteroides thetaiotaomicron (strain ATCC 29148 / DSM 2079 / JCM 5827 / CCUG 10774 / NCTC 10582 / VPI-5482 / E50)

Class: Quinol/quinone metabolism

Sub-pathway: 1,4-dihydroxy-2-naphthoate from chorismate
Step 2 of 7: 2-succinyl-5-enolpyruvyl-6-hydroxy-3-cyclohexene-1-carboxylate synthase, gene menD (BT_4701), UniProt Q89YN0, EC 2.2.1.9
  isochorismate + 2-oxoglutarate + H(+) = 5-enolpyruvoyl-6-hydroxy-2-succinyl-cyclohex-3-ene-1-carboxylate + CO2 [RHEA:25593]
  Cofactors: Mg(2+), Mn(2+), thiamine diphosphate
  Function: Catalyzes the thiamine diphosphate-dependent decarboxylation of 2-oxoglutarate and the subsequent addition of the resulting succinic semialdehyde-thiamine pyrophosphate anion to isochorismate to yield 2-succinyl-5-enolpyruvyl-6-hydroxy-3-cyclohexene-1-carboxylate (SEPHCHC).
  Evidence for the pathway: by sequence model
